A compound

## Properties
  Formula: C8H8O4
  Exact mass: 168.0423
  Mol weight: 168.15

## Reactions
  this compound + H2O <=> 2-Hydroxy-2,4-pentadienoate + Acrylic acid (R05362, EC 3.7.1.9)
  3-Vinylcatechol + Oxygen <=> this compound (R05404, EC 1.13.11.2)

## Pathways
  Styrene degradation (map00643)
  Metabolic pathways (map01100)
  Microbial metabolism in diverse environments (map01120)
  Degradation of aromatic compounds (map01220)

The compound described above: 2-Hydroxy-6-oxoocta-2,4,7-trienoate
KEGG compound C07087

## Cross-references
  PubChem: 9298
  NIKKAJI: J2.367.873J
